Reaction: beta-D-fructose + ATP = H(+) + ADP + keto-D-fructose 6-phosphate
Mass and charge balanced.
Compounds:
- beta-D-fructose (MNXM1364098; chebi:28645), C6H12O6, charge 0, SMILES OC[C@H]1O[C@](O)(CO)[C@@H](O)[C@@H]1O
- ATP (MNXM3; chebi:30616), C10H12N5O13P3, charge -4, SMILES NC1=NC=NC2=C1N=CN2[C@@H]1O[C@H](COP(=O)([O-])OP(=O)([O-])OP(=O)([O-])[O-])[C@@H](O)[C@H]1O
- H(+) (MNXM1; mnx:PROTON), H, charge 1, SMILES [H+]
- ADP (MNXM40333; chebi:456216), C10H12N5O10P2, charge -3, SMILES NC1=NC=NC2=C1N=CN2[C@@H]1O[C@H](COP(=O)([O-])OP(=O)([O-])[O-])[C@@H](O)[C@H]1O
- keto-D-fructose 6-phosphate (MNXM89629; chebi:57579), C6H11O9P, charge -2, SMILES O=C(CO)[C@@H](O)[C@H](O)[C@H](O)COP(=O)([O-])[O-]

The same reaction in each source database:
- SABIO-RK: ATP + Fructose = ADP + Fructose 6-phosphate
- VMH: ATP + D-Fructose => h + ADP + D-Fructose 6-phosphate

Names: hexokinase; fructokinase
EC numbers: 2.7.1.1 (hexokinase); 2.7.1.4 (fructokinase)
Source identifiers: SABIO-RK 8091, VMH HEX7
MetaNetX MNXR151493
